Sodium transport
Organism: Homo sapiens
Source: UniProt keyword, keyword

Members (127):
ASIC1, ASIC2, ASIC3, ASIC4, ASIC5, ATP12A, ATP1A1, ATP1A2, ATP1A3, ATP1A4, ATP1B1, ATP1B2, ATP1B3, CNGA1, CNGA3, CNGB1, COMMD3, COMMD9, FXYD1, FXYD2, FXYD3, FXYD4, FXYD5, FXYD6, FXYD7, HCN1, HCN2, HCN3, HCN4, KCNK3, KCNK9, MFSD4B, NALCN, SCN10A, SCN11A, SCN1A, SCN1B, SCN2A, SCN2B, SCN3A, SCN3B, SCN4A, SCN4B, SCN5A, SCN8A, SCN9A, SCNN1A, SCNN1B, SCNN1D, SCNN1G
SLC10A1, SLC10A2, SLC10A4, SLC10A5, SLC10A6, SLC10A7, SLC12A1, SLC12A2, SLC12A3, SLC13A1, SLC13A2, SLC13A3, SLC13A4, SLC13A5, SLC17A1, SLC17A2, SLC17A3, SLC17A4, SLC17A6, SLC17A7, SLC17A8, SLC20A2, SLC22A4, SLC22A5, SLC23A1, SLC23A2, SLC24A2, SLC24A3, SLC24A4, SLC24A5, SLC34A1, SLC34A2, SLC34A3, SLC38A1, SLC38A11, SLC38A2, SLC38A3, SLC38A4, SLC38A7, SLC4A10, SLC4A4, SLC4A5, SLC4A7, SLC4A8, SLC5A1, SLC5A10, SLC5A11, SLC5A12, SLC5A2, SLC5A3
SLC5A4, SLC5A5, SLC5A6, SLC5A7, SLC5A8, SLC5A9, SLC6A15, SLC6A17, SLC6A8, SLC8A1, SLC8A2, SLC8A3, SLC8B1, SLC9A1, SLC9A2, SLC9A3, SLC9A4, SLC9A5, SLC9A6, SLC9A7, SLC9A8, SLC9A9, SLC9B1, SLC9B2, SLC9C1, SLC9C2, TRPM2